Reaction: NAD(P) + indole-3-acetaldehyde + H2O = NAD(P)H + (indol-3-yl)acetate
Not balanced or not checked.

The same reaction in each source database:
- MetaCyc: (indol-3-yl)acetaldehyde + NAD(P)+ + H2O => (indol-3-yl)acetate + NAD(P)H + 2 H+
- ModelSEED: H2O + Indoleacetaldehyde + NAD-P-OR-NOP = 2 H+ + Indoleacetate + NADH-P-OR-NOP

Names: RXN-5581.c; aldehyde dehydrogenase [NAD(P)(+)]
EC numbers: 1.2.1.5 (aldehyde dehydrogenase [NAD(P)(+)])
Source identifiers: MetaCyc RXN-5581, ModelSEED rxn24106
MetaNetX MNXR121822
